Relations of Homo sapiens DEFB135 in Comparative Toxicogenomics Database, through Pathway Commons

DEFB135 is affected by benzo[a]pyrene [PMID 27901495].